RpoN regulon
Desulfovibrio vulgaris str. Miyazaki F, RegPrecise 3

Biological process: Zinc homeostasis; Nitrogen metabolism; Motility; Metabolite transport; Intercellular adhesion; Cell wall metabolism
Regulator family: Sigma54
Regulator locus tag: DvMF_0427
Regulog: RpoN - Desulfovibrionales
Regulator type: Transcription factor
Size: 223 genes in 73 operons
Method: comparative genomics reconstruction; positions are relative to the first gene's start codon

Regulated operons:
- DvMF_3071. Site: GATGGCACGGACTTTTCAT at -74 (score 4.5). Genes: DvMF_3071: type IV pilus assembly PilZ.
- DvMF_0691-pss-DvMF_0689-DvMF_0688-DvMF_0687-exeA. Site: GCTGGCATGGTATTGGCTC at -61 (score 4.3). Genes: DvMF_0691: PEP-CTERM system TPR-repeat lipoprotein; pss (DvMF_0690): Exopolysaccharide production protein Pss (pss); DvMF_0689: polysaccharide export protein, PEP-CTERM sytem-associated; DvMF_0688: Lipopolysaccharide biosynthesis chain length determinant protein; DvMF_0687: Protein-tyrosine kinase (EC 2.7.1.112); exeA (DvMF_0686): Secretion ATPase, PEP-CTERM locus subfamily.
- DvMF_1764-DvMF_1765-DvMF_1766-DvMF_1767-DvMF_1768-DvMF_1769-DvMF_1770-DvMF_1771-DvMF_1772-DvMF_1773. Site: GATGGCACGAAACTTGTTA at -205 (score 4.5). Genes: DvMF_1764: protein of unknown function DUF81; DvMF_1765: hypothetical membrane protein; DvMF_1766: putative sigma54 specific transcriptional regulator; DvMF_1767: hypothetical protein; DvMF_1768: integral membrane sensor signal transduction histidine kinase; DvMF_1769: response regulator receiver protein; DvMF_1770: hypothetical protein; DvMF_1771: hypothetical protein; DvMF_1772: Response regulator containing CheY-like receiver, AAA-type ATPase, and DNA-binding domains; DvMF_1773: response regulator receiver sensor signal transduction histidine kinase.
- dtcP-dctM-DvMF_1930. Site: GACGGCATGTCGGTTGCAA at -183 (score 4.2). Genes: dtcP (DvMF_1932): TRAP-type C4-dicarboxylate transport system, periplasmic component; dctM (DvMF_1931): TRAP dicarboxylate transporter, DctM subunit; DvMF_1930: hypothetical protein.
- DvMF_1934. Site: GCAGGCTCATATTTTGCTA at -119 (score 3.8). Genes: DvMF_1934: Sulfoacetaldehyde acetyltransferase (EC 2.3.3.15).
- DvMF_2283. Sites: CGTGGCACATGGTTTGCTA at -211 (score 4.6); AATGGCACGCATAGTGCTA at -158 (score 4.7). Genes: DvMF_2283: TPR repeat-containing protein.
- adh. Site: TTTGGCCCCGTCCTTGCTT at -98 (score 5.2). Genes: adh (DvMF_0321): alcohol dehydrogenase, iron-containing( EC:1.1.1.1 ).
- DvMF_2106-DvMF_2105-DvMF_2104-DvMF_2103-DvMF_2102. Site: TCTGGCACGGCGCTTGTTT at -53 (score 5.1). Genes: DvMF_2106: hypothetical protein; DvMF_2105: hypothetical protein; DvMF_2104: hypothetical protein; DvMF_2103: TSUP family transporter; DvMF_2102: universal stress protein.
- pspB-pspC. Sites: GCTGGCCTGGCGGTTGCTG at -272 (score 4.5); GCTGGCCTGGCGGTTGCAG at -251 (score 4.4); GCTGGCCTGGCGGTTGCTG at -230 (score 4.5). Genes: pspB (DvMF_1800): phage shock protein B; pspC (DvMF_1801): Phage shock protein C.
- pspA. Site: GCTGGCACGGTTGCTGCTT at -60 (score 5.1). Genes: pspA (DvMF_1799): Phage shock protein A.
- DvMF_0386. Site: GCTGGCACCGATCTTGCTC at -69 (score 5.1). Genes: DvMF_0386: hypothetical protein.
- zraS-zraR. Site: GCTGGTGCGCTTGTTGCTT at -244 (score 4.5). Genes: zraS (DvMF_2148): Sensor protein of sigma-54-dependent two-component system; zraR (DvMF_2149): Two component, sigma54 specific, transcriptional regulator, Fis family.
- DvMF_1693-DvMF_1694-DvMF_1695. Site: CCGGGCATGCTTCCTGCTC at -95 (score 4.5). Genes: DvMF_1693: 4Fe-4S ferredoxin iron-sulfur binding domain protein; DvMF_1694: cytochrome c family protein; DvMF_1695: Cytochrome B561.
- por-lldP-glcD-glcF-pta-ackA-DVU3031-lldG-lldEF. Site: ACTGGCACACTTCTTGTTG at -368 (score 4.8). Genes: por (DvMF_1860): Pyruvate-flavodoxin oxidoreductase (EC 1.2.7.-); lldP (DvMF_1861): L-lactate permease; glcD (DvMF_1862): Glycolate dehydrogenase (EC 1.1.99.14), subunit GlcD; glcF (DvMF_1863): Glycolate dehydrogenase (EC 1.1.99.14), iron-sulfur subunit GlcF; pta (DvMF_1864): Phosphate acetyltransferase (EC 2.3.1.8); ackA (DvMF_1865): Acetate kinase (EC 2.7.2.1); DVU3031 (DvMF_1866): BioD-like N-terminal domain of phosphotransacetylase; lldG (DvMF_1867): L-lactate dehydrogenase, hypothetical protein subunit LldG; lldEF (DvMF_1868): L-lactate dehydrogenase, Fe-S oxidoreductase subunit LldE / L-lactate dehydrogenase, Iron-sulfur cluster-binding subunit LldF.
- DvMF_0213-DvMF_0215. Site: GTTGGCACGAGGTTTTCAT at -90 (score 4.2). Genes: DvMF_0213: PAS/PAC sensor signal transduction histidine kinase; DvMF_0215: two component, sigma54 specific, transcriptional regulator, Fis family.
- DvMF_1840-DvMF_1841. Site: GCTTGCACACTACTTGCAT at -253 (score 4.4). Genes: DvMF_1840: CDP-glycerol:poly(glycerophosphate) glycerophosphotransferase (EC 2.7.8.12); DvMF_1841: UDP-N-acetylglucosamine pyrophosphorylase related protein.
- fliK-flgD-flgE. Site: TTTGGAACGGTCCTTGTAA at -44 (score 4.7). Genes: fliK (DvMF_0248): Flagellar hook-length control protein FliK; flgD (DvMF_0247): Flagellar basal-body rod modification protein FlgD; flgE (DvMF_0246): Flagellar hook protein FlgE.
- flhA-flhF-fleN-fliA-cheY-fliL-DvMF_2008-DvMF_2007. Site: GCTGGCACAGGCTTTGTAT at -177 (score 4.6). Genes: flhA (DvMF_2014): Flagellar biosynthesis pathway, component FlhA; flhF (DvMF_2013): Flagellar biosynthesis protein FlhF; fleN (DvMF_2012): Flagellar synthesis regulator FleN; fliA (DvMF_2011): RNA polymerase, sigma 28 subunit, FliA/WhiG; cheY (DvMF_2010): Chemotaxis regulator - transmits chemoreceptor signals to flagelllar motor components CheY; fliL (DvMF_2009): Flagellar biosynthesis protein FliL; DvMF_2008: hypothetical protein; DvMF_2007: hypothetical protein.
- nifV. Site: GTTGGCATCGGCGATGCAT at -117 (score 4.2). Genes: nifV (DvMF_2612): Pyruvate carboxyltransferase.
- nifA-2. Site: GGCGGAACCATCCTTGCAA at -29 (score 4). Genes: nifA-2 (DvMF_2528): transcriptional regulator, NifA subfamily, Fis Family.
- DvMF_0621-cheW-3-cheA-2. Site: CCCGGCGTGCTTCTTGCAA at -252 (score 4.5). Genes: DvMF_0621: Methyl-accepting chemotaxis protein McpC, putative; cheW-3 (DvMF_0620): chemotaxis protein CheW; cheA-2 (DvMF_0619): Signal transduction histidine kinase CheA (EC 2.7.3.-).
- amt-glnB-glnD. Site: GATGGCACGCTCCTTGCCT at -98 (score 5.3). Genes: amt (DvMF_0866): Ammonium transporter; glnB (DvMF_0865): Nitrogen regulatory protein P-II; glnD (DvMF_0864): [Protein-PII] uridylyltransferase (EC 2.7.7.59).
- DvMF_2067. Site: GCTGGCATTCCCCTTGCTT at -67 (score 5). Genes: DvMF_2067: hypothetical protein.
- DvMF_1546-DvMF_1545. Site: CATGGTCCGTTTCTTGCTT at -75 (score 4.8). Genes: DvMF_1546: hypothetical protein; DvMF_1545: hypothetical protein.
- glnN. Site: AGTGGACCGCTTCTTGCTT at -201 (score 4.9). Genes: glnN (DvMF_1590): Glutamine synthetase type III, GlnN (EC 6.3.1.2).
- DvMF_2603-DvMF_2604-DvMF_2605. Site: GTTGGTCCGCGTCTTGCTC at -272 (score 4.7). Genes: DvMF_2603: membrane protein, putative; DvMF_2604: hypothetical protein; DvMF_2605: UspA domain protein.
- lpxC. Site: TTTGGCACGGTTCATGCTC at -38 (score 5.3). Genes: lpxC (DvMF_1446): UDP-3-O-[3-hydroxymyristoyl] N-acetylglucosamine deacetylase (EC 3.5.1.-).
- flgE. Site: GCTGGCACGGCTCGTGCTT at -128 (score 5.2). Genes: flgE (DvMF_1808): Flagellar hook protein FlgE.
- DvMF_3023-DvMF_3024. Site: AATGGCCTGAATGATGCTT at -152 (score 4.2). Genes: DvMF_3023: Ammonium transporter; DvMF_3024: Nitrogen regulatory protein P-II.
- zraP. Site: CTTGGCACGCCGGTTGCTC at -139 (score 5.1). Genes: zraP (DvMF_2147): Zinc resistance-associated protein.
- DvMF_1121. Site: AATGGCACGGGCTGTGCTT at -124 (score 4.9). Genes: DvMF_1121: hypothetical protein.
- DvMF_2747-DvMF_2746-DvMF_2745-DvMF_2744-DvMF_2743-DvMF_2742-DvMF_2741-DvMF_2740-DvMF_2739-DvMF_2738-DvMF_2737-DvMF_2736-DvMF_2735-DvMF_2734-DvMF_2733-DvMF_2732-DvMF_2731. Site: CTTGGCACGCGGGTTGCTG at -79 (score 4.9). Genes: DvMF_2747: Flp pilus assembly protein, pilin Flp; DvMF_2746: Flp pilus assembly protein, pilin Flp; DvMF_2745: Flp pilus assembly protein, pilin Flp; DvMF_2744: Flp pilus assembly protein, pilin Flp; DvMF_2743: Type IV prepilin peptidase TadV/CpaA; DvMF_2742: Flp pilus assembly protein RcpC/CpaB; DvMF_2741: Type II/IV secretion system secretin RcpA/CpaC, associated with Flp pilus assembly; DvMF_2740: hypothetical protein; DvMF_2739: Type II/IV secretion system ATPase TadZ/CpaE, associated with Flp pilus assembly; DvMF_2738: type II/IV secretion system protein; DvMF_2737: Flp pilus assembly protein TadB; DvMF_2736: Type II/IV secretion system protein TadC, associated with Flp pilus assembly; DvMF_2735: Flp pilus assembly protein TadD, contains TPR repeat; DvMF_2734: hypothetical protein; DvMF_2733: Von Willebrand factor type A domain protein, associated with Flp pilus assembly; DvMF_2732: Similar to TadZ/CpaE, associated with Flp pilus assembly; DvMF_2731: multi-sensor hybrid histidine kinase.
- DvMF_1255-DvMF_1256-DvMF_1257. Site: TCTGGCATCACTCTTGCCT at -53 (score 4.9). Genes: DvMF_1255: membrane protein, putative; DvMF_1256: hypothetical protein; DvMF_1257: conserved hypothetical protein.
- DvMF_1509-DvMF_1508. Site: TATGGCGCGGAAAGTGCTG at -29 (score 4). Genes: DvMF_1509: hypothetical protein; DvMF_1508: hypothetical protein.
- DvMF_2785. Site: CATGGCACGGCCCTTGCTG at -63 (score 5.3). Genes: DvMF_2785: methyl-accepting chemotaxis protein.
- DvMF_1812. Site: TTTTGCACGTCACTTGCAT at -59 (score 4.6). Genes: DvMF_1812: hypothetical protein.
- DvMF_0828. Site: CATGGCATGCTTCCTGCTT at -48 (score 5.2). Genes: DvMF_0828: Conserved hypothetical protein.
- kdpF-DvMF_2577-kdpB-kdpC-kdpD-DvMF_2573-DvMF_2572. Site: CTTGGCACGCCGCATGCTC at -132 (score 4.9). Genes: kdpF (DvMF_2578): K+-transporting ATPase, F subunit; DvMF_2577: Potassium-transporting ATPase A chain (EC 3.6.3.12) (TC 3.A.3.7.1); kdpB (DvMF_2576): Potassium-transporting ATPase B chain (EC 3.6.3.12) (TC 3.A.3.7.1); kdpC (DvMF_2575): Potassium-transporting ATPase C chain (EC 3.6.3.12) (TC 3.A.3.7.1); kdpD (DvMF_2574): Osmosensitive K+ channel histidine kinase KdpD (EC 2.7.3.-); DvMF_2573: PAS/PAC sensor signal transduction histidine kinase; DvMF_2572: two component, sigma54 specific, transcriptional regulator, Fis family.
- DvMF_0509. Site: CATGGACCAATTCTTGCTT at -128 (score 4.6). Genes: DvMF_0509: GGDEF domain protein.
- DvMF_0825. Site: GCTGGCACGACTCCTGCCT at -135 (score 4.9). Genes: DvMF_0825: hypothetical protein.
- DvMF_2842-DvMF_2841. Site: TGCGGTACGACTTTTGATA at -63 (score 3.9). Genes: DvMF_2842: hypothetical protein; DvMF_2841: response regulator receiver protein.
- mltC-DvMF_0178. Site: CTTGGCGCGGAATTTGCTT at -183 (score 4.9). Genes: mltC (DvMF_0177): Membrane-bound lytic murein transglycosylase C precursor (EC 3.2.1.-); DvMF_0178: outer membrane chaperone Skp (OmpH).
- DvMF_0693-DvMF_0694. Site: ATTGGCACAGCGCTTGCTT at -77 (score 5.2). Genes: DvMF_0693: hypothetical protein; DvMF_0694: hypothetical protein.
- DvMF_2341-DvMF_2342-DvMF_2343-DvMF_2344-DvMF_2345. Site: TTTGGCATGCGGCTTGCTA at -197 (score 5.2). Genes: DvMF_2341: hypothetical membrane protein; DvMF_2342: hypothetical membrane protein; DvMF_2343: lipoprotein, putative; DvMF_2344: lipoprotein, putative; DvMF_2345: hypothetical protein.
- DvMF_1024-DvMF_1025-DvMF_1026-DvMF_1027-gspE-DvMF_1029-DvMF_1030-DvMF_1031-DvMF_1032-DvMF_1033-DvMF_1034. Site: TCCGGCGCATTCCATGCAT at -237 (score 3.9). Genes: DvMF_1024: Tfp pilus assembly protein ATPase PilM-like protein; DvMF_1025: hypothetical protein; DvMF_1026: hypothetical protein; DvMF_1027: Type IV pilus biogenesis protein PilQ; gspE (DvMF_1028): Type IV fimbrial assembly, ATPase PilB; DvMF_1029: Type IV fimbrial assembly protein PilC; DvMF_1030: Type IV pilin PilA; DvMF_1031: Twitching motility protein PilT; DvMF_1032: Type IV pilin PilA; DvMF_1033: hypothetical protein; DvMF_1034: hypothetical protein.
- nrfH-nrfA. Site: AACGGCACGGGTCTTGAAG at -146 (score 4.1). Genes: nrfH (DvMF_1491): Cytochrome c nitrite reductase, small subunit NrfH; nrfA (DvMF_1490): Cytochrome c nitrite reductase, catalytic subunit NrfA.
- DvMF_1325-DvMF_1326. Site: CGCTGCACGCTTTTTGCTA at -146 (score 4.4). Genes: DvMF_1325: Tetratricopeptide domain protein; DvMF_1326: protein of unknown function DUF52.
- DvMF_0574. Site: GCTGGCATGGGCGATGCAT at -68 (score 4.4). Genes: DvMF_0574: hypothetical protein.
- flgK-flgL-csrA-fliW. Site: CCTGGCCCTGGCCCTGCTG at -148 (score 4.1). Genes: flgK (DvMF_2524): flagellar hook-associated protein FlgK; flgL (DvMF_2525): Flagellar hook-associated protein FlgL; csrA (DvMF_2526): carbon storage regulator, CsrA; fliW (DvMF_2527): Flagellar assembly factor FliW.
- nifH-glnB-3-glnB-2-nifD-nifK-DvMF_2618-DvMF_2619-nifE-nifN-nifB. Site: ACTGGCACGGGGTTTGCCC at -110 (score 4.8). Genes: nifH (DvMF_2613): Nitrogenase (molybdenum-iron) reductase and maturation protein NifH; glnB-3 (DvMF_2614): Nitrogen regulatory protein P-II; glnB-2 (DvMF_2615): Nitrogen regulatory protein P-II; nifD (DvMF_2616): Nitrogenase (molybdenum-iron) alpha chain (EC 1.18.6.1); nifK (DvMF_2617): Nitrogenase (molybdenum-iron) beta chain (EC 1.18.6.1); DvMF_2618: Nitrogenase FeMo-cofactor synthesis FeS core scaffold and assembly protein NifB; DvMF_2619: Ferredoxin, 2Fe-2S; nifE (DvMF_2620): Nitrogenase FeMo-cofactor scaffold and assembly protein NifE; nifN (DvMF_2621): Nitrogenase FeMo-cofactor scaffold and assembly protein NifN; nifB (DvMF_2622): Nitrogenase FeMo-cofactor synthesis FeS core scaffold and assembly protein NifB.
- ald. Site: GTTGGCAAGGCGTTTGCTT at -120 (score 5). Genes: ald (DvMF_2154): Alanine dehydrogenase (EC 1.4.1.1).
- DvMF_2333-DvMF_2334. Site: GGCGGCATCATGTCTGTTC at -57 (score 3.4). Genes: DvMF_2333: integral membrane sensor signal transduction histidine kinase; DvMF_2334: response regulator receiver protein.
- DvMF_1984-DvMF_1985. Site: TTTGGCACAACCGTTGCTA at -111 (score 5). Genes: DvMF_1984: hypothetical membrane protein; DvMF_1985: hypothetical membrane protein.
- DvMF_2435-DvMF_2436-DvMF_2437-DvMF_2438-DvMF_2439-DvMF_2440-rsbW. Site: CGTGGCGCGCGCCCTGCCT at -38 (score 4.2). Genes: DvMF_2435: Type III secretion cytoplasmic ATP synthase (EC 3.6.3.14, YscN,SpaL,MxiB,HrcN,EscN); DvMF_2436: Type III secretion spans bacterial envelope protein (YscO); DvMF_2437: HpaP protein; Type III secretion protein (YscP); DvMF_2438: Type III secretion inner membrane protein (YscQ,homologous to flagellar export components); DvMF_2439: Type III secretion inner membrane protein (YscR,SpaR,HrcR,EscR,homologous to flagellar export components); DvMF_2440: anti-anti-sigma factor; rsbW (DvMF_2441): putative anti-sigma regulatory factor, serine/threonine protein kinase.
- DvMF_2420-DvMF_2421-DvMF_2422-DvMF_2423-DvMF_2424-DvMF_2425-yscC-DvMF_2427-DvMF_2428-DvMF_2429-DvMF_2430-DvMF_2431-escJ-DvMF_2433-sctL. Site: TTTGGCATCCTTGCTGCAA at -56 (score 4.6). Genes: DvMF_2420: hypothetical protein; DvMF_2421: hypothetical protein; DvMF_2422: Type III secretion chaperone protein for YopD (SycD); DvMF_2423: Type III secretion host injection protein (YopB); DvMF_2424: Type III secretion host injection and negative regulator protein (YopD); DvMF_2425: Tir chaperone family protein; yscC (DvMF_2426): Type III secretion outermembrane pore forming protein (YscC,MxiD,HrcC, InvG); DvMF_2427: Type III secretion inner membrane protein (YscD,homologous to flagellar export components); DvMF_2428: hypothetical protein; DvMF_2429: Type III secretion system protein, YscF family; DvMF_2430: hypothetical protein; DvMF_2431: hypothetical protein; escJ (DvMF_2432): Type III secretion bridge between inner and outermembrane lipoprotein (YscJ,HrcJ,EscJ, PscJ); DvMF_2433: hypothetical protein; sctL (DvMF_2434): type III secretion protein, YopL family putative type III secretion protein.
- DvMF_1363-DvMF_1362-DvMF_1361-DvMF_1360. Site: TTTGGCACGCCTCTTGATT at -85 (score 5.3). Genes: DvMF_1363: membrane protein, putative; DvMF_1362: hypothetical protein; DvMF_1361: PAS/PAC sensor signal transduction histidine kinase; DvMF_1360: Two component, sigma54 specific, transcriptional regulator, Fis family.
- DvMF_3011. Site: TCTGGCACGGGTTGTGCTT at -400 (score 5.1). Genes: DvMF_3011: metal dependent phosphohydrolase.
- DvMF_0905. Site: CATGGCAGGGTTCTTGCTT at -38 (score 5.1). Genes: DvMF_0905: hypothetical protein.
- flgF. Site: TGTGGCCCATGCCTTGCAA at -58 (score 4.5). Genes: flgF (DvMF_2517): Flagellar basal-body rod protein FlgF.
- flgG-flgA-flgH. Site: TCCGGCATCCGGTTTGCAA at -89 (score 4.3). Genes: flgG (DvMF_2518): Flagellar basal-body rod protein FlgG; flgA (DvMF_2519): Flagellar basal-body P-ring formation protein FlgA; flgH (DvMF_2520): Flagellar L-ring protein FlgH.
- flgI-flgJ-DVU0518. Sites: ACTGGCACGGTGTTGGCAA at -220 (score 4.4); TGCGGAATGCTTGTTTCTT at -150 (score 3.8). Genes: flgI (DvMF_2521): Flagellar P-ring protein FlgI; flgJ (DvMF_2522): Flagellar protein FlgJ [peptidoglycan hydrolase] (EC 3.2.1.-); DVU0518 (DvMF_2523): FlgN family protein.
- fliR-flhB. Site: CATGGCCCGCATCTTGCTG at -29 (score 5.1). Genes: fliR (DvMF_2016): Flagellar biosynthesis protein FliR; flhB (DvMF_2015): Flagellar biosynthesis protein FlhB.
- DvMF_2406. Site: GGCGGCACGCTTGTTGTAA at -119 (score 4.2). Genes: DvMF_2406: hypothetical protein.
- DvMF_2419-sycN-DvMF_2417-DvMF_2416-sctV-invX-escT-flhB. Site: CATGGCGTGATTCTCGCAT at -63 (score 4). Genes: DvMF_2419: Type III secretion outermembrane contact sensing protein (YopN,Yop4b,LcrE) / Type III secretion outermembrane negative regulator of secretion (TyeA); sycN (DvMF_2418): Type III secretion chaperone SycN; DvMF_2417: hypothetical protein; DvMF_2416: Chaperone protein YscY (Yop proteins translocation protein Y); sctV (DvMF_2415): Type III secretion inner membrane channel protein (LcrD,HrcV,EscV,SsaV); invX (DvMF_2414): Type III secretion inner membrane protein (YscS,homologous to flagellar export components); escT (DvMF_2413): Type III secretion inner membrane protein (YscT,HrcT,SpaR,EscT,EpaR1,homologous to flagellar export components); flhB (DvMF_2412): Type III secretion inner membrane protein (YscU,SpaS,EscU,HrcU,SsaU, homologous to flagellar export components).
- flrC-DvMF_2410. Site: ACCGGCCCGCCCCCTGCCG at -59 (score 4.1). Genes: flrC (DvMF_2411): sigma54 specific transcriptional regulator, Fis family; DvMF_2410: protein serine/threonine phosphatase.
- fliM. Site: CTTGGCGTTCATCTTGCAT at -237 (score 4.4). Genes: fliM (DvMF_1396): Flagellar motor switch protein FliM.
- flaB1. Site: GTTGGCACCAACATTGCTT at -54 (score 4.9). Genes: flaB1 (DvMF_0244): Flagellin (flaB1).
- DvMF_1856. Site: CTCGGCAAGGCTCTTGCAT at -71 (score 4.7). Genes: DvMF_1856: hypothetical protein.
- fliJ-flbB-truA. Site: TTCGGCCCGGTATTTGCTA at -93 (score 4.8). Genes: fliJ (DvMF_1393): Flagellar biosynthesis chaperone FliJ; flbB (DvMF_1394): Flagellar protein FlbB; truA (DvMF_1395): tRNA pseudouridine synthase A (EC 4.2.1.70).
- flgB-flgC-fliE. Site: GCTGGAACACCTCTTGCTG at -106 (score 4.8). Genes: flgB (DvMF_2284): Flagellar basal-body rod protein FlgB; flgC (DvMF_2285): Flagellar basal-body rod protein FlgC; fliE (DvMF_2286): Flagellar hook-basal body complex protein FliE.
- DvMF_2906. Site: TACGGCACCATTCTTGCTG at -127 (score 4.7). Genes: DvMF_2906: lipoprotein, putative.
- fliD-fliS. Site: TCTGGCACCAGCCTTGCAG at -73 (score 4.7). Genes: fliD (DvMF_2912): Flagellar hook-associated protein FliD; fliS (DvMF_2911): Flagellin-specific chaperone FliS.
- DvMF_2405. Site: TGCGGCATGAACCATGCAG at -338 (score 4). Genes: DvMF_2405: Type III secretion chaperone, CesT family.
